MNXR198715: beta-glucosidase

Reaction: D-glucose (MNXM1364061) + sinapyl alcohol (MNXM1368946) = 4-O-(beta-D-glucosyl)-trans-4-sinapoyl alcohol (MNXM6446) + H2O (WATER)
Mass and charge balanced.
EC numbers: 3.2.1.21 (beta-glucosidase)

The same reaction in each source database:
- SABIO-RK 3387: H2O + Syringin = D-Glucose + Sinapyl alcohol
